GPN2 (SGD:S000005788)
Organism: Saccharomyces cerevisiae S288C
Type: Gene Ontology causal activity model

Annotated activities:
- GPN2 has GTPase activity [sequence similarity: PMID 23267056]
- GPN2 acts in protein import into nucleus (part of RNA polymerase II core complex assembly; input RPC53) [mutant phenotype: PMID 23267056]
- GPN2 acts in RNA polymerase II core complex assembly [mutant phenotype: PMID 29661922]
- GPN2 acts in protein import into nucleus (part of RNA polymerase II core complex assembly; input RPO21) [mutant phenotype: PMID 23267056]
- GPN2 acts in establishment of mitotic sister chromatid cohesion [mutant phenotype: PMID 18439903]
Other statements:
- GPN2 (located in cytoplasm) [high throughput direct assay: PMID 14562095]
- GPN2 (located in cytoplasm) [high throughput direct assay: PMID 14690591]